OptFlux repository model iBP722: Pentose phosphate pathway
Organism: an organism that the file does not name
10 reactions and 16 genes.
The model file names no subsystems; reactions are grouped by the subsystem or pathway that their identifiers have in BiGG, VMH, KEGG or MetaCyc, so a group may be only a fragment of its pathway.

- D-Glucose 6-phosphate + NADP+ ⇌ D-Glucono-1,5-lactone 6-phosphate + NADPH + H+ in the cytosol. D-glucose-6-phosphate:NADP+ 1-oxidoreductase (EC 1.1.1.49), encoded by Asuc_0227 or Asuc_0735.
- D-Glucono-1,5-lactone 6-phosphate + H2O → 6-Phospho-D-gluconate in the cytosol. 6-Phospho-D-glucono-1,5-lactone lactonohydrolase (EC 3.1.1.31), encoded by Asuc_0228.
- NADP+ + 6-Phospho-D-gluconate ⇌ NADPH + D-Ribulose 5-phosphate + CO2 + H+ in the cytosol. 6-phospho-D-gluconate:NADP+ 2-oxidoreductase (decarboxylating) (EC 1.1.1.44), encoded by Asuc_0232.
- D-Ribulose 5-phosphate ⇌ D-Xylulose 5-phosphate in the cytosol. D-Ribulose-5-phosphate 3-epimerase (EC 5.1.3.1), encoded by Asuc_0218.
- D-Fructose 6-phosphate + D-Glyceraldehyde 3-phosphate ⇌ D-Xylulose 5-phosphate + D-Erythrose 4-phosphate in the cytosol. D-Fructose 6-phosphate:D-glyceraldehyde-3-phosphate glycolaldehyde transferase (EC 2.2.1.1), encoded by Asuc_0265 or Asuc_0171.
- D-Glyceraldehyde 3-phosphate + Sedoheptulose 7-phosphate ⇌ D-Fructose 6-phosphate + D-Erythrose 4-phosphate in the cytosol. sedoheptulose-7-phosphate:D-glyceraldehyde-3-phosphate glyceronetransferase (EC 2.2.1.2), encoded by Asuc_0582.
- D-Glyceraldehyde 3-phosphate + Sedoheptulose 7-phosphate ⇌ alpha-D-Ribose 5-phosphate + D-Xylulose 5-phosphate in the cytosol. sedoheptulose-7-phosphate:D-glyceraldehyde-3-phosphate glycolaldehyde transferase (EC 2.2.1.1), encoded by Asuc_0265 or Asuc_0171.
- alpha-D-Ribose 5-phosphate ⇌ D-Ribulose 5-phosphate in the cytosol. D-ribose-5-phosphate aldose-ketose-isomerase (EC 5.3.1.6), encoded by ((Asuc_1597 or Asuc_1580) or Asuc_1870) or Asuc_1473.
- ATP + Sedoheptulose 7-phosphate → Sedoheptulose 1,7-bisphosphate + ADP in the cytosol. ATP:Sedoheptulose 7-phosphate 1-phosphotransferase (EC 2.7.1.11), encoded by Asuc_0687.
- 2-Dehydro-3-deoxy-6-phospho-D-gluconate → D-Glyceraldehyde 3-phosphate + Pyruvate in the cytosol. 2-dehydro-3-deoxy-D-gluconate-6-phosphate D-glyceraldehyde-3-phosphate-lyase (EC 4.1.2.14), encoded by (Asuc_0152 or Asuc_1471) or Asuc_0374.